# C8x-C8y:*-O1a:C8y+C8y-C8y+C8y; C8y-C8y:S4a+*-*+O1a:C8x+C8x-C8x+C8y
KEGG reaction class RC01920 (atom-type changes at the reaction centre, the different atoms and the matched atoms)

[Substrate-product pairs]
Naphthalene-1,2-diol / 2-Naphthalenesulfonic acid
2,6-Naphthalenedisulfonic acid / 1,2-Dihydroxynaphthalene-6-sulfonate

[Reactions]
2,6-Naphthalenedisulfonic acid + Oxygen <=> 1,2-Dihydroxynaphthalene-6-sulfonate + Sulfite (R07683)
2-Naphthalenesulfonic acid + Oxygen <=> Naphthalene-1,2-diol + Sulfite (R07699)
